Pathway figure: Signaling pathway of G-CSF in breast cancer
Paper: The role of granulocyte colony-stimulating factor in breast cancer development: A review. Li Liu, et al. Mol Med Rep. 2020 May;21(5):2019-2029. PMC7115204, F2
Candidate Homo sapiens genes, from OCR of the figure and alias matching: BMP4, HRAS, MTOR, RAC1, TGFA, MMP2, NANOG, LGR5, MSI1

Caption: Signaling pathway of G-CSF in breast cancer. In the breast cancer microenvironment: 1) CEACAM1 downregulation promotes G-CSF secretion by TAMs, thereby promoting tumor angiogenesis and initial tumor establishment. 2) By acting on G-CSFR on TAMs, G-CSF increases transforming growth factor-α secretion to promote tumor cell migration. 3) G-CSF increases Ly6G+Ly6C+ granulocytes, which are a type of MDSC and further promotes the production of the proangiogenic factor Bv8 to enhance breast tumor metastasis. 4) BMP4 inhibits the expression and secretion of G-CSF by inhibiting NF-κB, resulting in decreases in the number and activity of MDSCs. 5) In a hypoxic environment, HIF1/2 upregulates CAIX and increases G-CSF expression by activating the NF-κB signaling pathway, which then promotes the mobilization of MDSCs and eventually leads to the lung metastasis of breast cancer. 6) Activation of the AKT-mTOR signaling pathway increases G-CSF expression in tumor cells, thereby promoting the accumulation of MDSCs. MDSCs promote the expression of stem-associated genes, including Nanog, LGR5 and MSI-1, in cancer cells via Notch signaling to promote tumor progression. Direct effect of G-CSF on breast cancer: 7) Stable expression of G-CSF induced by H-Ras upregulates the expression of MMP-2 by activating Rac 1 and promotes the migration/invasion of breast epithelial cells. In addition, overexpression of G-CSF activates other signaling pathways, including MKK3/6, p38 MAPK, ERK1/2 and AKT, thus promoting an invasive phenotype in breast epithelial cells. 8) TNF-α promotes the expression of G-CSF by activating the ERK2 signaling pathway to promote tumor invasion. TNF, tumor necrosis factor; AKT, protein kinase B; G-CSF, granulocyte-colony stimulating factor; HIF, hypoxia inducible factor; MAPK, mitogen associated protein kinase; NF, nuclear factor; mTOR, mammalian target of rapamycin; MDSC, myeloid-derived suppressor cell; CAIX, carbonic anhydrase IX; MMP, matrix metalloproteinase; ERK, extracellular signal regulated kinase; TAM, tumor-associated macrophages; CEACAM1, carcinoembryonic antigen-related cell adhesion molecule 1.
